Protein: NDE1 (nudE neurodevelopment protein 1)
Species: Homo sapiens
Database: PhosphoSitePlus regulatory sites
Protein type: Cell cycle regulation; Cytoskeletal; Microtubule-binding
UniProt: Q9NXR1-1

Modified sites with a known effect (7):
- T131 phosphorylation: LERAKRAtIMSLEDF | function: molecular association, regulation; protein conformation | process: cytoskeletal reorganization | protein binding: NDEL1 (induced); PAFAH1B1 (disrupted) | note: phosphomimetic mutant inhibits neurite extension | PMID 21677187
- T191 phosphorylation: QKQEKPRtPMPSSVE | domain NUDE_C | function: protein degradation; molecular association, regulation; intracellular localization | protein binding: FBXW7 (induced); ZNF365 (disrupted) | note: colocalization at centrosome, regulation of ciliary length | PMID 16682949; 26206584
- T215 phosphorylation: ATGSVPStPIAHRGP | domain NUDE_C | function: molecular association, regulation; intracellular localization | protein binding: ZNF365 (disrupted) | PMID 16682949
- T228 phosphorylation: GPSSSLNtPGSFRRG | domain NUDE_C | function: molecular association, regulation; intracellular localization | protein binding: ZNF365 (disrupted) | PMID 16682949
- T243 phosphorylation: LDDSTGGtPLTPAAR | domain NUDE_C | function: molecular association, regulation; intracellular localization | protein binding: ZNF365 (disrupted) | PMID 16682949
- T246 phosphorylation: STGGTPLtPAARISA | domain NUDE_C | function: molecular association, regulation; intracellular localization | process: cell cycle regulation | protein binding: ZNF365 (disrupted) | PMID 16682949; 21529751
- S282 phosphorylation: RNLVYDQsPNRTGGP | domain NUDE_C | function: molecular association, regulation; intracellular localization | protein binding: ZNF365 (disrupted) | PMID 16682949
